XBP1 (SGD:S000001363)
GO-CAM causal activity model. Organism: Saccharomyces cerevisiae S288C.

Annotated activities:
- XBP1 has DNA-binding transcription factor activity [PMID 9343412]
- XBP1 has DNA-binding transcription factor activity, RNA polymerase II-specific; input CYS3 [PMID 10611226]
- XBP1 has DNA-binding transcription factor activity, RNA polymerase II-specific; input CLN3 [PMID 10611226]
- XBP1 acts in negative regulation of transcription by RNA polymerase II (part of G1 to G0 transition) [PMID 24204289]
- XBP1 acts in negative regulation of transcription by RNA polymerase II (part of cellular response to glucose starvation; input CLN1) [PMID 9343412]
- XBP1 acts in negative regulation of transcription by RNA polymerase II (input CYS3) [PMID 10611226]
- XBP1 acts in negative regulation of transcription by RNA polymerase II (part of meiotic cell cycle; input CLN1) [PMID 10611226]
- XBP1 acts in negative regulation of transcription by RNA polymerase II (input SMF2) [PMID 10611226]
- XBP1 acts in negative regulation of transcription by RNA polymerase II (part of cellular response to osmotic stress; input CLN1) [PMID 9343412]
- XBP1 acts in negative regulation of transcription by RNA polymerase II (input CLB2) [PMID 10611226]
- XBP1 acts in negative regulation of transcription by RNA polymerase II (part of cellular response to nitrogen starvation; input CLB2) [PMID 11340165]
- XBP1 acts in negative regulation of transcription by RNA polymerase II (input CLN3) [PMID 10611226]
- XBP1 acts in negative regulation of transcription by RNA polymerase II (input CLN1) [PMID 10611226]
- XBP1 acts in negative regulation of transcription by RNA polymerase II (part of cellular response to heat; input CLN1) [PMID 9343412]
- XBP1 has sequence-specific DNA binding [PMID 19158363]
Other statements:
- XBP1 (located in cytoplasm) [PMID 22842922]
- XBP1 (located in nucleus) [PMID 9343412]